L-valine biosynthesis in Nitrosomonas europaea (strain ATCC 19718 / CIP 103999 / KCTC 2705 / NBRC 14298)

Class: Amino-acid biosynthesis

Sub-pathway: L-valine from pyruvate
Step 2 of 4: Ketol-acid reductoisomerase (NADP(+)), gene ilvC (NE1323), UniProt Q82UZ3, EC 1.1.1.86
  (2R)-2,3-dihydroxy-3-methylbutanoate + NADP(+) = (2S)-2-acetolactate + NADPH + H(+) [RHEA:22068]
  (2R,3R)-2,3-dihydroxy-3-methylpentanoate + NADP(+) = (S)-2-ethyl-2-hydroxy-3-oxobutanoate + NADPH + H(+) [RHEA:13493]
  Cofactors: Mg(2+)
  Function: Involved in the biosynthesis of branched-chain amino acids (BCAA). Catalyzes an alkyl-migration followed by a ketol-acid reduction of (S)-2-acetolactate (S2AL) to yield (R)-2,3-dihydroxy-isovalerate. In the isomerase reaction, S2AL is rearranged via a Mg-dependent methyl migration to produce 3-hydroxy-3-methyl-2-ketobutyrate (HMKB). In the reductase reaction, this 2-ketoacid undergoes a metal-dependent reduction by NADPH to yield (R)-2,3-dihydroxy-isovalerate.
  Evidence for the pathway: by sequence model
Step 3 of 4: Dihydroxy-acid dehydratase, gene ilvD (NE0104), UniProt Q82XY7, EC 4.2.1.9
  (2R)-2,3-dihydroxy-3-methylbutanoate => 3-methyl-2-oxobutanoate + H2O [RHEA:24809]
  (2R,3R)-2,3-dihydroxy-3-methylpentanoate => (S)-3-methyl-2-oxopentanoate + H2O [RHEA:27694]
  Cofactors: [2Fe-2S] cluster, Mg(2+)
  Function: Functions in the biosynthesis of branched-chain amino acids. Catalyzes the dehydration of (2R,3R)-2,3-dihydroxy-3-methylpentanoate (2,3-dihydroxy-3-methylvalerate) into 2-oxo-3-methylpentanoate (2-oxo-3-methylvalerate) and of (2R)-2,3-dihydroxy-3-methylbutanoate (2,3-dihydroxyisovalerate) into 2-oxo-3-methylbutanoate (2-oxoisovalerate), the penultimate precursor to L-isoleucine and L-valine, respectively.
  Evidence for the pathway: by sequence model
